Organism: Homo sapiens
Source: CORUM
Cell line: epithelium
Purification: anti tag coimmunoprecipitation; pull down
Reference: PMID 16791850

Subunits (2):
- SCRIB (scribble planar cell polarity protein): Protein scribble homolog
- VANGL2 (VANGL planar cell polarity protein 2): Vang-like protein 2

Complex: SCRIB-VANGL2 complex
When human EGFP-hVangl2 fusion proteins expressed in transfected MDCK cells were quantitatively immunoprecipitated with anti-GFP, a small (2%) but reproducible amount of total endo Scrib was found in the full-length hVangl2 immunoprecipitate. Further analyses done in HEK293A cell extracts.
Functions: plasma membrane; axis specification
